Reaction: H2O + D-Galactosyl-N-acetyl-D-galactosaminyl-(N-acetylneuraminyl)-D-galactosyl-D-glucosylceramide <-> beta-D-Galactose + N-Acetyl-D-galactosaminyl-(N-acetylneuraminyl)-D-galactosyl-D-glucosylceramide (SABIO-RK)
MetaNetX Reaction: MNXR172098

Homo sapiens: beta-galactosidase (EC 3.2.1.23).
  - H2O + D-Galactosyl-N-acetyl-D-galactosaminyl-(N-acetylneuraminyl)-D-galactosyl-D-glucosylceramide => N-Acetyl-D-galactosaminyl-(N-acetylneuraminyl)-D-galactosyl-D-glucosylceramide + beta-D-Galactose; rate law Michaelis-Menten; pH 4.5, 37 °C; concentration(D-Galactosyl-N-acetyl-D-galactosaminyl-(N-acetylneuraminyl)-D-galactosyl-D-glucosylceramide) 1e-05 to 0.0002 M, Km(D-Galactosyl-N-acetyl-D-galactosaminyl-(N-acetylneuraminyl)-D-galactosyl-D-glucosylceramide) 6.7e-05 M
  - D-Galactosyl-N-acetyl-D-galactosaminyl-(N-acetylneuraminyl)-D-galactosyl-D-glucosylceramide + H2O => N-Acetyl-D-galactosaminyl-(N-acetylneuraminyl)-D-galactosyl-D-glucosylceramide + beta-D-Galactose; rate law Michaelis-Menten; pH 4.5, 37 °C; Km(D-Galactosyl-N-acetyl-D-galactosaminyl-(N-acetylneuraminyl)-D-galactosyl-D-glucosylceramide) 2.5e-05 M, concentration(D-Galactosyl-N-acetyl-D-galactosaminyl-(N-acetylneuraminyl)-D-galactosyl-D-glucosylceramide) 1e-05 to 0.0002 M
Homo sapiens: beta-galactosidase (EC 3.2.1.23), GLB1 (P16278). Source: Ganglioside GM1 beta-galactosidase: studies in human liver and brain (PMID 4784465).
  - D-Galactosyl-N-acetyl-D-galactosaminyl-(N-acetylneuraminyl)-D-galactosyl-D-glucosylceramide + H2O => N-Acetyl-D-galactosaminyl-(N-acetylneuraminyl)-D-galactosyl-D-glucosylceramide + beta-D-Galactose; tissue liver; rate law Michaelis-Menten; pH 4.5, 37 °C; Km(D-Galactosyl-N-acetyl-D-galactosaminyl-(N-acetylneuraminyl)-D-galactosyl-D-glucosylceramide) 5.3e-05 M, concentration(D-Galactosyl-N-acetyl-D-galactosaminyl-(N-acetylneuraminyl)-D-galactosyl-D-glucosylceramide) 1e-05 to 0.0002 M
  - H2O + D-Galactosyl-N-acetyl-D-galactosaminyl-(N-acetylneuraminyl)-D-galactosyl-D-glucosylceramide => beta-D-Galactose + N-Acetyl-D-galactosaminyl-(N-acetylneuraminyl)-D-galactosyl-D-glucosylceramide; tissue liver; rate law Michaelis-Menten; pH 4.5, 37 °C; Km(D-Galactosyl-N-acetyl-D-galactosaminyl-(N-acetylneuraminyl)-D-galactosyl-D-glucosylceramide) 7.7e-05 M, concentration(D-Galactosyl-N-acetyl-D-galactosaminyl-(N-acetylneuraminyl)-D-galactosyl-D-glucosylceramide) 1e-05 to 0.0002 M
  - D-Galactosyl-N-acetyl-D-galactosaminyl-(N-acetylneuraminyl)-D-galactosyl-D-glucosylceramide + H2O => N-Acetyl-D-galactosaminyl-(N-acetylneuraminyl)-D-galactosyl-D-glucosylceramide + beta-D-Galactose; tissue liver; rate law Michaelis-Menten; pH 4.5, 37 °C; concentration(D-Galactosyl-N-acetyl-D-galactosaminyl-(N-acetylneuraminyl)-D-galactosyl-D-glucosylceramide) 1e-05 to 0.0002 M, Km(D-Galactosyl-N-acetyl-D-galactosaminyl-(N-acetylneuraminyl)-D-galactosyl-D-glucosylceramide) 5e-05 M
  - D-Galactosyl-N-acetyl-D-galactosaminyl-(N-acetylneuraminyl)-D-galactosyl-D-glucosylceramide + H2O => N-Acetyl-D-galactosaminyl-(N-acetylneuraminyl)-D-galactosyl-D-glucosylceramide + beta-D-Galactose; tissue cerebral gray matter; rate law Michaelis-Menten; pH 4.5, 37 °C; concentration(D-Galactosyl-N-acetyl-D-galactosaminyl-(N-acetylneuraminyl)-D-galactosyl-D-glucosylceramide) 1e-05 to 0.0002 M, Km(D-Galactosyl-N-acetyl-D-galactosaminyl-(N-acetylneuraminyl)-D-galactosyl-D-glucosylceramide) 8.3e-05 M
  - D-Galactosyl-N-acetyl-D-galactosaminyl-(N-acetylneuraminyl)-D-galactosyl-D-glucosylceramide + H2O => N-Acetyl-D-galactosaminyl-(N-acetylneuraminyl)-D-galactosyl-D-glucosylceramide + beta-D-Galactose; tissue cerebral gray matter; rate law Michaelis-Menten; pH 4.5, 37 °C; concentration(D-Galactosyl-N-acetyl-D-galactosaminyl-(N-acetylneuraminyl)-D-galactosyl-D-glucosylceramide) 1e-05 to 0.0002 M, Km(D-Galactosyl-N-acetyl-D-galactosaminyl-(N-acetylneuraminyl)-D-galactosyl-D-glucosylceramide) 6.9e-05 M
Homo sapiens: beta-galactosidase (EC 3.2.1.23), GLB1 (P16278). Source: Characterization of beta-D-galactosidase isolated from I-cell disease liver (PMID 812360).
  - D-Galactosyl-N-acetyl-D-galactosaminyl-(N-acetylneuraminyl)-D-galactosyl-D-glucosylceramide + H2O => beta-D-Galactose + N-Acetyl-D-galactosaminyl-(N-acetylneuraminyl)-D-galactosyl-D-glucosylceramide; tissue liver; rate law Michaelis-Menten; pH 4.35, 37 °C; Km(D-Galactosyl-N-acetyl-D-galactosaminyl-(N-acetylneuraminyl)-D-galactosyl-D-glucosylceramide) 7e-05 ± 1.2e-05 M, Vmax 1.254e-06 ± 1.25e-07 mol s^-1 g^-1, concentration(D-Galactosyl-N-acetyl-D-galactosaminyl-(N-acetylneuraminyl)-D-galactosyl-D-glucosylceramide) 0.0005 M
  - D-Galactosyl-N-acetyl-D-galactosaminyl-(N-acetylneuraminyl)-D-galactosyl-D-glucosylceramide + H2O => N-Acetyl-D-galactosaminyl-(N-acetylneuraminyl)-D-galactosyl-D-glucosylceramide + beta-D-Galactose; tissue liver